Kinetic measurements of one enzymatic reaction
Burkholderia xenovorans: 4-hydroxy-2-oxovalerate aldolase (EC 4.1.3.39).
  reverse direction; rate law Michaelis-Menten; recombinant; pH 8, 25 °C; Km(4-Hydroxy-2-oxopentanoate) 8.9e-05 ± 8e-06 M, concentration(unknown compound) 0.01 mg/ml, concentration(Mn2+) 0.001 M, kcat/Km(4-Hydroxy-2-oxopentanoate) 4.6e+05 ± 4e+04 M^-1 s^-1, kcat 4.1 ± 0.1 s^-1
  reverse direction; rate law Michaelis-Menten; recombinant; pH 8, 25 °C; Km(4-Hydroxy-2-oxopentanoate) 0.000158 ± 2e-05 M, kcat 0.8 ± 0.06 s^-1, concentration(Mn2+) 0.001 M, concentration(unknown compound) 0.02 mg/ml, kcat/Km(4-Hydroxy-2-oxopentanoate) 5100 ± 400 M^-1 s^-1
Burkholderia xenovorans: 4-hydroxy-2-oxovalerate aldolase (EC 4.1.3.39), bphI (P51015), TTHB247 (Q53WH9), TTHB247 (Q53WH9). Source: Protein-protein interactions and substrate channeling in orthologous and chimeric aldolase-dehydrogenase complexes (PMID 22316175).
  reverse direction; cofactor Mn2+; rate law Michaelis-Menten; recombinant; pH 8, 25 °C; concentration(Mn2+) 0.001 M, kcat 2.3 ± 0.03 s^-1, kcat/Km(4-Hydroxy-2-oxopentanoate) 7.8e+04 ± 5000 M^-1 s^-1, concentration(unknown compound) 0.01 mg/ml, Km(4-Hydroxy-2-oxopentanoate) 0.000295 ± 2e-05 M
  reverse direction; cofactor Mn2+; rate law Michaelis-Menten; recombinant; pH 8, 25 °C; concentration(Mn2+) 0.001 M, concentration(unknown compound) 0.02 mg/ml, kcat/Km(4-Hydroxy-2-oxopentanoate) 7900 ± 300 M^-1 s^-1, Km(4-Hydroxy-2-oxopentanoate) 0.00029 ± 2.7e-05 M, kcat 2.3 ± 0.07 s^-1
Burkholderia xenovorans LB400: 4-hydroxy-2-oxovalerate aldolase (EC 4.1.3.39), bphI (P51015). Source: Comparison of two metal-dependent pyruvate aldolases related by convergent evolution: substrate specificity, kinetic mechanism, and substrate channeling (PMID 20364820).
  reverse direction; inhibited by Glyoxylate; cofactor Mn2+; rate law Competitive inhibition; recombinant; pH 8, 25 °C; Ki(Glyoxylate) 0.00021 ± 1e-05 M, concentration(Mn2+) 0.002 M
  reverse direction; inhibited by Pyruvate; cofactor Mn2+; rate law Competitive inhibition; recombinant; pH 8, 25 °C; concentration(Mn2+) 0.002 M, Ki(Pyruvate) 0.00055 ± 3e-05 M
  reverse direction; inhibited by 2-Oxobutyrate; cofactor Mn2+; rate law Competitive inhibition; recombinant; pH 8, 25 °C; concentration(Mn2+) 0.002 M, Ki(2-Oxobutyrate) 0.00034 ± 4e-05 M
  reverse direction; inhibited by 4-Methyl-2-oxopentanoate; cofactor Mn2+; rate law Competitive inhibition; recombinant; pH 8, 25 °C; Ki(4-Methyl-2-oxopentanoate) 0.00271 ± 0.00017 M, concentration(Mn2+) 0.002 M
  reverse direction; inhibited by 2-Oxopentanoate; cofactor Mn2+; rate law Competitive inhibition; recombinant; pH 8, 25 °C; Ki(2-Oxopentanoate) 0.00109 ± 0.0001 M, concentration(Mn2+) 0.002 M
  forward direction; cofactor Mn2+; rate law Michaelis-Menten; recombinant; pH 8, 25 °C; concentration(unknown compound) 0.12 mg/ml, kcat 0.86 ± 0.02 s^-1, Km(Acetaldehyde) 0.06428 ± 0.00372 M, concentration(Mn2+) 0.002 M, concentration(Pyruvate) 0.1 M, kcat/Km(Acetaldehyde) 13.4 ± 0.8 M^-1 s^-1
  forward direction; cofactor Mn2+; rate law Ternary Complex Mechanism; recombinant; pH 8, 25 °C; kcat 1.04 ± 0.05 s^-1, Kd(Pyruvate) 0.0103 ± 0.0001 M, concentration(unknown compound) 0.12 mg/ml, Km(Acetaldehyde) 0.067 ± 0.0063 M, concentration(Mn2+) 0.002 M, Km(Pyruvate) 0.0148 ± 0.0014 M
Burkholderia xenovorans LB400: 4-hydroxy-2-oxovalerate aldolase (EC 4.1.3.39), bphI (P51015), bphJ (Q79AF6), bphI (P51015). Source: Characterization of an aldolase-dehydrogenase complex that exhibits substrate channeling in the polychlorinated biphenyls degradation pathway (PMID 19476337).
  reverse direction; cofactor Mn2+; rate law Michaelis-Menten; recombinant; pH 8, 25 °C; kcat 4.1 ± 0.5 s^-1, concentration(Mn2+) 0.001 M, Km(4-Hydroxy-2-oxopentanoate) 0.00022 ± 1e-05 M, concentration(4-Hydroxy-2-oxopentanoate) 2e-05 to 0.0022 M, kcat/Km(4-Hydroxy-2-oxopentanoate) 1.9e+04 ± 2000 M s^-1, concentration(unknown compound) 0.002 mg/ml
  reverse direction; inhibited by Oxalate; cofactor Mn2+; rate law Competitive inhibition; recombinant; pH 8, 25 °C; kcat 4.6 ± 0.5 s^-1, concentration(Mn2+) 0.001 M, Km(4-Hydroxy-2-oxopentanoate) 0.00025 ± 1e-05 M, concentration(Oxalate) 0 to 4e-06 M, concentration(unknown compound) 0.002 mg/ml, Ki(Oxalate) 9.3e-07 ± 6e-08 M, concentration(4-Hydroxy-2-oxopentanoate) 2.5e-05 to 0.0025 M
  reverse direction; cofactor Mn2+; rate law Michaelis-Menten; recombinant; pH 8, 25 °C; concentration(4-Hydroxy-2-oxopentanoate) 0 to 0.004 M, Km(4-Hydroxy-2-oxopentanoate) 0.00112 ± 0.00011 M, kcat/Km(4-Hydroxy-2-oxopentanoate) 780 ± 70 M s^-1, concentration(Mn2+) 0.001 M, concentration(unknown compound) 0.01 mg/ml, kcat 0.87 ± 0.02 s^-1
  reverse direction; cofactor Coenzyme A, Mn2+; rate law Michaelis-Menten; recombinant; pH 8, 25 °C; kcat 0.78 ± 0.01 s^-1, Km(4-Hydroxy-2-oxopentanoate) 0.00015 ± 2e-05 M, concentration(Mn2+) 0.001 M, concentration(Coenzyme A) 0.0004 M, concentration(unknown compound) 0.01 mg/ml, kcat/Km(4-Hydroxy-2-oxopentanoate) 5250 ± 370 M s^-1, concentration(4-Hydroxy-2-oxopentanoate) 0 to 0.004 M
  reverse direction; cofactor Mn2+, NAD+; rate law Michaelis-Menten; recombinant; pH 8, 25 °C; kcat 1.75 ± 0.04 s^-1, concentration(Mn2+) 0.001 M, concentration(4-Hydroxy-2-oxopentanoate) 0 to 0.004 M, concentration(NAD+) 0.0004 M, Km(4-Hydroxy-2-oxopentanoate) 0.00023 ± 0.00011 M, concentration(unknown compound) 0.01 mg/ml, kcat/Km(4-Hydroxy-2-oxopentanoate) 7650 ± 760 M s^-1
  reverse direction; cofactor NADH, Mn2+; rate law Michaelis-Menten; recombinant; pH 8, 25 °C; concentration(Mn2+) 0.001 M, concentration(NADH) 0.0004 M, kcat 4.1 ± 0.5 s^-1, kcat/Km(4-Hydroxy-2-oxopentanoate) 1.86e+04 ± 2000 M s^-1, Km(4-Hydroxy-2-oxopentanoate) 0.00022 ± 1e-05 M, concentration(4-Hydroxy-2-oxopentanoate) 0 to 0.004 M, concentration(unknown compound) 0.01 mg/ml
  reverse direction; cofactor Mn2+, NADP+; rate law Michaelis-Menten; recombinant; pH 8, 25 °C; kcat 0.66 ± 0.01 s^-1, concentration(4-Hydroxy-2-oxopentanoate) 0 to 0.004 M, kcat/Km(4-Hydroxy-2-oxopentanoate) 5900 ± 430 M s^-1, concentration(Mn2+) 0.001 M, concentration(NADP+) 0.002 M, Km(4-Hydroxy-2-oxopentanoate) 0.00011 ± 1e-05 M, concentration(unknown compound) 0.01 mg/ml
Escherichia coli: Aldehyde-lyases (EC 4.1.2), hpcH (Q47098). Source: Comparison of two metal-dependent pyruvate aldolases related by convergent evolution: substrate specificity, kinetic mechanism, and substrate channeling (PMID 20364820).
  reverse direction; inhibited by Glyoxylate; cofactor Co2+; rate law Competitive inhibition; recombinant; pH 8, 25 °C; concentration(Co2+) 0.002 M, Ki(Glyoxylate) 0.0004 ± 4e-05 M
  reverse direction; inhibited by Pyruvate; cofactor Co2+; rate law Competitive inhibition; recombinant; pH 8, 25 °C; Ki(Pyruvate) 0.00051 ± 0.00027 M, concentration(Co2+) 0.002 M
  reverse direction; inhibited by 2-Oxobutyrate; cofactor Co2+; rate law Competitive inhibition; recombinant; pH 8, 25 °C; concentration(Co2+) 0.002 M, Ki(2-Oxobutyrate) 0.0005 ± 4e-05 M
  reverse direction; inhibited by 4-Methyl-2-oxopentanoate; cofactor Co2+; rate law Competitive inhibition; recombinant; pH 8, 25 °C; concentration(Co2+) 0.002 M, Ki(4-Methyl-2-oxopentanoate) 0.00698 ± 0.00033 M
  reverse direction; inhibited by 2-Oxopentanoate; cofactor Co2+; rate law Competitive inhibition; recombinant; pH 8, 25 °C; Ki(2-Oxopentanoate) 0.0036 ± 0.0002 M, concentration(Co2+) 0.002 M
  forward direction; cofactor Co2+; rate law Michaelis-Menten; recombinant; pH 8, 25 °C; concentration(unknown compound) 0.0077 mg/ml, kcat 205.4 ± 5.2 s^-1, kcat/Km(Acetaldehyde) 3300 ± 300 M^-1 s^-1, concentration(Pyruvate) 0.1 M, concentration(Co2+) 0.002 M, Km(Acetaldehyde) 0.0629 ± 0.0047 M
  forward direction; cofactor Co2+; rate law Ternary Complex Mechanism; recombinant; pH 8, 25 °C; kcat 219.5 ± 5.9 s^-1, Ki(Pyruvate) 2.01 ± 0.4 M^-1 s^-1, Km(Pyruvate) 0.0056 ± 0.0005 M, concentration(Co2+) 0.002 M, Km(Acetaldehyde) 0.0621 ± 0.004 M, concentration(unknown compound) 0.0077 mg/ml
Escherichia coli: 4-hydroxy-2-oxoheptanedioate aldolase (EC 4.1.2.52), hpcH (Q47098). Source: Purification and biochemical characterization of a pyruvate-specific class II aldolase, HpaI (PMID 15996099).
  reverse direction; cofactor Co2+; rate law Michaelis-Menten; recombinant; pH 8, 25 °C; Km(Co2+) 6e-06 ± 9e-07 M, concentration(unknown compound) 0.00015 mg/ml, concentration(4-Hydroxy-2-oxopentanoate) 0.0015 M
  reverse direction; cofactor Mn2+; rate law Michaelis-Menten; recombinant; pH 8, 25 °C; concentration(unknown compound) 0.00015 mg/ml, Km(Mn2+) 1.75e-05 ± 1.7e-06 M, concentration(4-Hydroxy-2-oxopentanoate) 0.0015 M
  reverse direction; cofactor Mg2+; rate law Michaelis-Menten; recombinant; pH 8, 25 °C; concentration(unknown compound) 0.00015 mg/ml, Km(Mg2+) 0.0002893 ± 3.86e-05 M, concentration(4-Hydroxy-2-oxopentanoate) 0.0015 M
  reverse direction; cofactor Co2+; rate law Substrate inhibition; recombinant; pH 8, 25 °C; concentration(4-Hydroxy-2-oxopentanoate) 0 to 0.008 M, kcat/Km(4-Hydroxy-2-oxopentanoate) 9.4e+05 M^-1 s^-1, concentration(Co2+) 0.0005 M, kcat 353.5 ± 5.7 s^-1, Km(4-Hydroxy-2-oxopentanoate) 0.00038 ± 1e-05 M, Ki(4-Hydroxy-2-oxopentanoate) 0.00456 ± 0.00014 M
  reverse direction; cofactor Co2+; rate law Competitive product inhibition; recombinant; pH 8, 25 °C; Ki(Pyruvate) 0.00053 ± 3e-05 M, concentration(4-Hydroxy-2-oxopentanoate) 0.0015 M, concentration(Co2+) 0.0005 M
  reverse direction; inhibited by Oxalate; cofactor Co2+; rate law Competitive inhibition; recombinant; pH 8, 25 °C; Ki(Oxalate) 5.5e-06 ± 2e-07 M, concentration(4-Hydroxy-2-oxopentanoate) 0.0015 M, concentration(Co2+) 0.0005 M
  forward direction; concentration(Enzyme) 0.09 mg/ml, Kd(Pyruvate) 0.0212 ± 0.0024 M
  forward direction; cofactor Co2+; Kd(Pyruvate) 0.000322 ± 2.1e-05 M, concentration(Enzyme) 0.09 mg/ml, concentration(Co2+) 0.0005 M
  forward direction
  forward direction; cofactor Co2+
Escherichia coli: 4-hydroxy-2-oxoheptanedioate aldolase (EC 4.1.2.52), hpcH (Q47098). Source: The role of a conserved histidine residue in a pyruvate-specific Class II aldolase (PMID 18775708).
  reverse direction; cofactor Co2+; rate law Substrate inhibition; recombinant; pH 8; kcat/Km(4-Hydroxy-2-oxopentanoate) 9.3e+05 M^-1 s^-1, Ki(4-Hydroxy-2-oxopentanoate) 0.0046 ± 0.0001 M, Km(4-Hydroxy-2-oxopentanoate) 0.00038 ± 2e-05 M, concentration(Co2+) 0.0005 M, concentration(4-Hydroxy-2-oxopentanoate) 3.8e-05 to 0.0019 M, kcat 350 ± 6 s^-1
  reverse direction; cofactor Co2+
  reverse direction; cofactor Co2+; rate law Substrate inhibition; recombinant; pH 8; Km(Co2+) 6e-06 ± 9e-07 M, concentration(4-Hydroxy-2-oxopentanoate) 0.0015 M
  reverse direction; cofactor Co2+; rate law Substrate inhibition; recombinant; pH 8; concentration(4-Hydroxy-2-oxopentanoate) 0.02 M, Km(Co2+) 5.3e-06 ± 3e-07 M
  forward direction; cofactor Co2+; concentration(Enzyme) 0.09 mg/ml, Kd(Pyruvate) 0.021 ± 0.002 M
  forward direction; cofactor Co2+
  reverse direction; cofactor Co2+; Kd(Co2+) 0.01 ± 0.001 M, concentration(Enzyme) 3.46e-05 M, concentration(Co2+) 2e-05 to 0.0001 M
  forward direction; cofactor Co2+; Kd(Pyruvate) 0.00032 ± 2e-05 M, concentration(Enzyme) 0.09 mg/ml, concentration(Co2+) 0.0005 M
Pseudomonas putida: 4-hydroxy-4-methyl-2-oxoglutarate aldolase (EC 4.1.3.17), Pput_1361 (A5W059). Source: Structural and kinetic characterization of 4-hydroxy-4-methyl-2-oxoglutarate/4-carboxy-4-hydroxy-2-oxoadipate aldolase, a protocatechuate degradation enzyme evolutionarily convergent with the HpaI and DmpG pyruvate aldolases (PMID 20843800).
  reverse direction; cofactor Mg2+; rate law Michaelis-Menten; recombinant; pH 8, 25 °C; concentration(Mg2+) 0.001 M, kcat/Km(4-Hydroxy-2-oxopentanoate) 1.9 M^-1 s^-1, Km(4-Hydroxy-2-oxopentanoate) 0.025 ± 0.0022 M, kcat 0.048 ± 0.003 s^-1
  reverse direction; cofactor Mn2+; rate law Michaelis-Menten; recombinant; pH 8, 25 °C; kcat 0.19 ± 0.01 s^-1, kcat/Km(4-Hydroxy-2-oxopentanoate) 22 M^-1 s^-1, concentration(Mn2+) 0.001 M, Km(4-Hydroxy-2-oxopentanoate) 0.0088 ± 0.0007 M
Thermus thermophilus: 4-hydroxy-2-oxovalerate aldolase (EC 4.1.3.39).
  reverse direction; rate law Michaelis-Menten; recombinant; pH 8, 25 °C; concentration(4-Hydroxy-2-oxopentanoate) 0.002 M, Km(Mn2+) 4.5e-05 ± 6e-06 M, kcat/Km(Mn2+) 1.3e+04 ± 2000 M^-1 s^-1, concentration(unknown compound) 0.03 mg/ml, kcat 0.57 ± 0.03 s^-1
  reverse direction; rate law Michaelis-Menten; recombinant; pH 8, 25 °C; concentration(unknown compound) 0.01 mg/ml, kcat/Km(4-Hydroxy-2-oxopentanoate) 1.4e+05 ± 100 M^-1 s^-1, Km(4-Hydroxy-2-oxopentanoate) 4.1e-05 ± 3e-06 M, concentration(Co2+) 0.001 M, kcat 0.6 ± 0.01 s^-1
  reverse direction; rate law Michaelis-Menten; recombinant; pH 8, 25 °C; concentration(Co2+) 0.001 M, Km(4-Hydroxy-2-oxopentanoate) 0.000257 ± 1.1e-05 M, concentration(unknown compound) 0.01 mg/ml, kcat/Km(4-Hydroxy-2-oxopentanoate) 9.4e+04 ± 4000 M^-1 s^-1, kcat 2.4 ± 0.04 s^-1
Thermus thermophilus: 4-hydroxy-2-oxovalerate aldolase (EC 4.1.3.39), TTHB246 (Q53WI0). Source: Protein-protein interactions and substrate channeling in orthologous and chimeric aldolase-dehydrogenase complexes (PMID 22316175).
  reverse direction; cofactor Co2+; rate law Michaelis-Menten; recombinant; pH 8, 25 °C; kcat/Km(Co2+) 1.9e+04 ± 1300 M^-1 s^-1, Km(Co2+) 5.5e-05 ± 4e-06 M, concentration(unknown compound) 0.03 mg/ml, concentration(4-Hydroxy-2-oxopentanoate) 0.002 M, kcat 1 ± 0.02 s^-1
  reverse direction; cofactor Ni2+; rate law Michaelis-Menten; recombinant; pH 8, 25 °C; concentration(unknown compound) 0.03 mg/ml, kcat/Km(Ni2+) 1.1e+04 ± 1000 M^-1 s^-1, concentration(4-Hydroxy-2-oxopentanoate) 0.002 M, Km(Ni2+) 7.4e-05 ± 6e-06 M, kcat 0.79 ± 0.03 s^-1
  reverse direction; cofactor Mg2+; rate law Michaelis-Menten; recombinant; pH 8, 25 °C; concentration(4-Hydroxy-2-oxopentanoate) 0.002 M, concentration(unknown compound) 0.03 mg/ml, Km(Mg2+) 8e-05 ± 7e-06 M, kcat/Km(Mg2+) 1600 ± 400 M^-1 s^-1, kcat 0.13 ± 0.03 s^-1
  reverse direction; cofactor Ca2+; rate law Michaelis-Menten; recombinant; pH 8, 25 °C; Km(Ca2+) 9.5e-05 ± 9e-06 M, concentration(unknown compound) 0.03 mg/ml, kcat 0.08 ± 0.001 s^-1, kcat/Km(Ca2+) 800 ± 80 M^-1 s^-1, concentration(4-Hydroxy-2-oxopentanoate) 0.002 M
  reverse direction; cofactor Co2+; rate law Michaelis-Menten; recombinant; pH 8, 25 °C; concentration(Co2+) 0.001 M, kcat 1 ± 0.03 s^-1, Km(4-Hydroxy-2-oxopentanoate) 0.000206 ± 1.7e-05 M, concentration(unknown compound) 0.01 mg/ml, kcat/Km(4-Hydroxy-2-oxopentanoate) 5e+04 ± 5000 M^-1 s^-1
Thermus thermophilus: 4-hydroxy-2-oxovalerate aldolase (EC 4.1.3.39), TTHB246 (Q53WI0), TTHB247 (Q53WH9), TTHB246 (Q53WI0). Source: Protein-protein interactions and substrate channeling in orthologous and chimeric aldolase-dehydrogenase complexes (PMID 22316175).
  reverse direction; cofactor Co2+; rate law Michaelis-Menten; recombinant; pH 8, 25 °C; Km(4-Hydroxy-2-oxopentanoate) 0.000123 ± 1.5e-05 M, concentration(Co2+) 0.001 M, kcat/Km(4-Hydroxy-2-oxopentanoate) 2900 ± 100 M^-1 s^-1, kcat 0.3 ± 0.01 s^-1, concentration(unknown compound) 0.02 mg/ml
Thermus thermophilus: 4-hydroxy-2-oxovalerate aldolase (EC 4.1.3.39), TTHB246 (Q53WI0), bphJ (Q79AF6), TTHB246 (Q53WI0). Source: Protein-protein interactions and substrate channeling in orthologous and chimeric aldolase-dehydrogenase complexes (PMID 22316175).
  reverse direction; cofactor Co2+; rate law Michaelis-Menten; recombinant; pH 8, 25 °C; kcat 2.4 ± 0.06 s^-1, concentration(unknown compound) 0.02 mg/ml, kcat/Km(4-Hydroxy-2-oxopentanoate) 9300 ± 800 M^-1 s^-1, Km(4-Hydroxy-2-oxopentanoate) 0.000253 ± 1.9e-05 M, concentration(Co2+) 0.001 M

Reaction: Pyruvate + Acetaldehyde <-> 4-Hydroxy-2-oxopentanoate (SABIO-RK)